3-phosphoserine aminotransferase / phosphohydroxythreonine aminotransferase (Phosphoserine aminotransferase, serC, UniProt P23721)

Organism: Escherichia coli K-12
EC: 2.6.1.52
Copies in the complex: 2

Reactions catalysed:
Phosphohydroxypyruvic acid + L-Glutamic acid => Oxoglutaric acid + DL-O-Phosphoserine
L-Glutamic acid <=> O-Phospho-4-hydroxy-L-threonine
L-Glutamic acid <=> Oxoglutaric acid + O-Phospho-4-hydroxy-L-threonine
L-Glutamic acid <=> O-Phospho-4-hydroxy-L-threonine + A-Ketoglutaric acid oxime
2-Oxo-3-hydroxy-4-phosphobutanoic acid + L-Glutamic acid <=> O-Phospho-4-hydroxy-L-threonine + Oxoglutaric acid

Function:
Involved in metabolic process. Catalyzes the reversible conversion of 3- phosphohydroxypyruvate to phosphoserine and of 3-hydroxy-2-oxo-4- phosphonooxybutanoate to phosphohydroxythreonine. Is involved in both pyridoxine and serine biosynthesis.